Curated chemical-gene interactions, Comparative Toxicogenomics Database
Organism: Mus musculus

Interactions in context:
- the compound inhibits the reaction [Doxorubicin results in increased expression of TNF protein] (PMID 32335150)

Effects on cell and tissue processes:
- the compound inhibits the reaction [Doxorubicin results in increased apoptotic process], in Mesenchymal Stem Cells, Cells, Cultured (PMID 32335150)
- the compound inhibits the reaction [Doxorubicin results in decreased cellular metabolic process], in Mesenchymal Stem Cells, Cells, Cultured (PMID 32335150)
- the compound inhibits the reaction [Doxorubicin results in increased cellular response to DNA damage stimulus], in Mesenchymal Stem Cells, Cells, Cultured (PMID 32335150)
- the compound inhibits the reaction [Doxorubicin results in increased DNA catabolic process, endonucleolytic], in Mesenchymal Stem Cells, Cells, Cultured (PMID 32335150)
- the compound inhibits the reaction [Doxorubicin results in decreased glutathione peroxidase activity], in Mesenchymal Stem Cells, Cells, Cultured (PMID 32335150)
- the compound inhibits the reaction [[Doxorubicin affects lipid catabolic process] which results in increased abundance of Malondialdehyde], in Mesenchymal Stem Cells, Cells, Cultured, Intracellular Space (PMID 32335150)
- the compound inhibits the reaction [[Doxorubicin affects reactive oxygen species metabolic process] which results in increased abundance of Reactive Oxygen Species], in Mesenchymal Stem Cells, Cells, Cultured (PMID 32335150)
- the compound inhibits the reaction [Doxorubicin results in decreased superoxide dismutase activity], in Mesenchymal Stem Cells, Cells, Cultured (PMID 32335150)

Compound: cibinetide (MeSH C576178)
